Pathway figure: Lactobacillus plantarum and Acetobacter pasteurianus sequences mapped to a metabolic pathway for phenylalanine, tyrosine and tryptophan biosynthesis based on KEGG database
Paper: Metagenomics analysis of cocoa bean fermentation microbiome identifying species diversity and putative functional capabilities. Daniel S. Agyirifo, et al. Heliyon. 2019 Jul;5(7):e02170. PMC6667825, F16

Caption: Lactobacillus plantarum and Acetobacter pasteurianus sequences mapped to a metabolic pathway for phenylalanine, tyrosine and tryptophan biosynthesis based on KEGG database. The boxes in blue indicate enzymes that were mapped from the cocoa microbiome sequence data.
